One subsystem of iACB23LX: Novel high-quality model of A. baumannii ATCC 17978 (BioModels MODEL2309120001), a genome-scale metabolic model of Acinetobacter baumannii ATCC 17978: 17 reactions and 34 genes.

reaction | equation | compartment | EC | gene rule | PMID
4-aminobutyrate transaminase | 4-Aminobutanoate + 2-Oxoglutarate → L-Glutamate + Succinic semialdehyde | cytosol | 2.6.1.19 | YP_001086272.1 | -
Succinate-semialdehyde dehydrogenase (NAD) | H2O + Nicotinamide adenine dinucleotide + Succinic semialdehyde → 2 H+ + Nicotinamide adenine dinucleotide - reduced + Succinate | cytosol | 1.2.1.16, 1.2.1.24 | YP_001083889.1 or YP_001086271.1 | -
3-oxoacid CoA-transferase (Succinyl-CoA: acetoacetate) | Acetoacetate + Succinyl-CoA ⇌ Acetoacetyl-CoA + Succinate | cytosol | 2.8.3.5 | YP_001084760.1 and YP_001084761.1 | -
Acetyl-CoA C-acetyltransferase | 2 Acetyl-CoA ⇌ Acetoacetyl-CoA + Coenzyme A | cytosol | 2.3.1.9 | YP_001084758.1 or YP_001085850.1 or YP_001085860.1 | -
3-hydroxyacyl-CoA dehydrogenase (acetoacetyl-CoA) | Acetoacetyl-CoA + H+ + Nicotinamide adenine dinucleotide - reduced ⇌ (S)-3-Hydroxybutanoyl-CoA + Nicotinamide adenine dinucleotide | cytosol | 1.1.1.35 | YP_001084291.1 or YP_001085179.1 | -
3-Hydroxybutanoyl-CoA:NADP+ oxidoreductase | Acetoacetyl-CoA + H+ + Nicotinamide adenine dinucleotide phosphate - reduced ⇌ (S)-3-Hydroxybutanoyl-CoA + Nicotinamide adenine dinucleotide phosphate | cytosol | 1.1.1.157, 1.1.1.35 | YP_001084373.1 | -
Succinate-semialdehyde dehydrogenase (NADP) | H2O + Nicotinamide adenine dinucleotide phosphate + Succinic semialdehyde → 2 H+ + Nicotinamide adenine dinucleotide phosphate - reduced + Succinate | cytosol | 1.2.1.16, 1.2.1.79 | YP_001083889.1 or YP_001086271.1 | -
Acetoin dehydrogenase | R Acetoin + Nicotinamide adenine dinucleotide → Diacetyl + H+ + Nicotinamide adenine dinucleotide - reduced | cytosol | 1.1.1.303 | YP_001084733.1 | -
3-HYDROXYBUTYRATE-DEHYDROGENASE-RXN | (R)-3-Hydroxybutanoate + Nicotinamide adenine dinucleotide ⇌ Acetoacetate + H+ + Nicotinamide adenine dinucleotide - reduced | cytosol | 1.1.1.30 | YP_001084766.1 or YP_001084849.1 | -
Butanol synthase | Butanal + H+ + Nicotinamide adenine dinucleotide - reduced ⇌ 1-Butanol + Nicotinamide adenine dinucleotide | cytosol | 1.1.1.- | YP_001083459.1 or YP_001083627.1 or YP_001083982.1 or YP_001084154.1 or YP_001084159.1 or YP_001084164.1 or YP_001084213.1 or YP_001085229.1 or YP_001086012.1 or YP_001086363.1 or YP_001086427.1 | -
Butanol synthase (NADPH) | Butanal + H+ + Nicotinamide adenine dinucleotide phosphate - reduced → 1-Butanol + Nicotinamide adenine dinucleotide phosphate | cytosol | 1.1.1.-, 1.1.1.1, 1.1.1.188, 1.1.1.2, 1.1.1.21 | - | -
Acetyl-CoA:butyrate-CoA transferase | Acetyl-CoA + Butyrate (n-C4:0) → Acetate + Butanoyl-CoA | cytosol | 2.8.3.8 | YP_001084875.1 | -
Acyl-CoA dehydrogenase (butanoyl-CoA) | Butanoyl-CoA + Flavin adenine dinucleotide oxidized → Crotonoyl-CoA + Flavin adenine dinucleotide reduced + 2 H+ | cytosol | 1.3.3.6, 1.3.8.1, 1.3.8.7, 1.3.99.-, 1.3.99.3 | YP_001083194.1 or YP_001084846.1 or YP_001086010.1 | -
Acyl-CoA dehydrogenase (butanoyl-CoA) | Crotonoyl-CoA + H+ + Nicotinamide adenine dinucleotide - reduced → Butanoyl-CoA + Nicotinamide adenine dinucleotide | cytosol | 1.3.1.44, 1.3.1.9, 1.3.99.2 | YP_001083454.1 or YP_001086010.1 | -
Malate decarboxylating oxidoreductase (decarboxylating) | D-Malate + Nicotinamide adenine dinucleotide → CO2 + Nicotinamide adenine dinucleotide - reduced + Pyruvate | cytosol | 1.1.1.83 | YP_001083884.1 | -
Acetolactate synthase | H+ + 2 Pyruvate → (S)-2-Acetolactate + CO2 | cytosol | 2.2.1.6 | YP_001083992.1 or (YP_001083598.1 and YP_001083599.1) | -
Maleate cis trans isomerase | Maleate ⇌ Fumarate | cytosol | 5.2.1.1 | - | -

Genes: YP_001086272.1, YP_001084758.1, YP_001085850.1, YP_001085860.1, YP_001083992.1, YP_001083598.1, YP_001083599.1, YP_001083454.1, YP_001086010.1, YP_001083194.1, YP_001084846.1, YP_001084733.1, YP_001084766.1, YP_001084849.1, YP_001083459.1, YP_001083627.1, YP_001083982.1, YP_001084154.1, YP_001084159.1, YP_001084164.1, YP_001084213.1, YP_001085229.1, YP_001086012.1, YP_001086363.1, YP_001086427.1, YP_001084875.1, YP_001084291.1, YP_001085179.1, YP_001084373.1, YP_001083884.1, YP_001084760.1, YP_001084761.1, YP_001083889.1, YP_001086271.1

Subsystem: Butanoate metabolism